L-tyrosine + glyoxylate = 3-(4-hydroxyphenyl)pyruvate + glycine
Rhea reaction RHEA:69116

Left side:
- L-tyrosine [L-tyrosine zwitterion]: CHEBI:58315; formula C9H11NO3, charge 0; SMILES [NH3+][C@@H](Cc1ccc(O)cc1)C(=O)[O-]
- glyoxylate: CHEBI:36655; formula C2HO3, charge -1; SMILES O=CC(=O)[O-]
Right side:
- 3-(4-hydroxyphenyl)pyruvate: CHEBI:36242; formula C9H7O4, charge -1; SMILES O=C([O-])C(=O)Cc1ccc(O)cc1
- glycine [glycine zwitterion]: CHEBI:57305; formula C2H5NO2, charge 0; SMILES [NH3+]CC(=O)[O-]
Reaction SMILES (left to right): [NH3+][C@@H](CC1=CC=C(O)C=C1)C(=O)[O-].[H]C(=O)C(=O)[O-]>>O=C([O-])C(=O)CC1=CC=C(O)C=C1.[NH3+]CC(=O)[O-]
Status: approved, chemically balanced.
Gene Ontology function: GO:0047313 aromatic-amino-acid:glyoxylate transaminase activity
Specific form of: an aromatic L-alpha-amino acid + glyoxylate = an aromatic oxo-acid + glycine (RHEA:10900)

Enzymes curated in Swiss-Prot (4 proteins, 4 organisms):
- Homo sapiens (Human): AADAT, Kynurenine/alpha-aminoadipate aminotransferase, mitochondrial (Q8N5Z0; experimental; PMID:18620547)
- Bos taurus (Bovine): AADAT, Kynurenine/alpha-aminoadipate aminotransferase, mitochondrial (Q5E9N4; by similarity)
- Mus musculus (Mouse): Aadat, Kynurenine/alpha-aminoadipate aminotransferase, mitochondrial (Q9WVM8; by similarity)
- Rattus norvegicus (Rat): Aadat, Kynurenine/alpha-aminoadipate aminotransferase, mitochondrial (Q64602; by similarity)

Literature: PMID:38593075, PMID:18620547
